adenosine triphosphate adenosine monophosphate adenosine monophosphate (cpd35357) in ModelSEED biochemistry

formula C30H34N15O25P5, charge -6, mass 1160.561; SMILES Nc1ncnc2c1ncn2[C@@H]1O[C@H](COP(=O)([O-])O[C@@H]2[C@H](O)[C@@H](COP(=O)([O-])O[C@@H]3[C@H](O)[C@@H](COP(=O)([O-])OP(=O)([O-])OP(=O)([O-])[O-])O[C@H]3n3cnc4c(N)ncnc43)O[C@H]2n2cnc3c(N)ncnc32)[C@@H](O)[C@H]1O; InChIKey RTAGLZBJCCVJET-UQTMIEBXSA-H

Synonyms: 5'-triphosphoadenylyl-(2'->5')-adenylyl-(2'->5')-adenosine; pppA2'p5'A2'p5'A

MetaCyc CPD-14667; ChEBI 67143

Formed in:
- 3 ATP => 2 PPi + adenosine triphosphate adenosine monophosphate adenosine monophosphate (rxn45546, EC 2.7.7.84)
Consumed in:
- 2 H2O + adenosine triphosphate adenosine monophosphate adenosine monophosphate => ATP + 2 AMP + 2 H+ (rxn52193)
- H2O + adenosine triphosphate adenosine monophosphate adenosine monophosphate <=> AMP + H+ + 5'-triphosphoadenylyl-(2'->5')-adenosine (rxn54076)